A compound

[Properties]
- Formula: C24H34O4
- Exact mass: 386.2457
- Mol weight: 386.5244

[Reactions]
- 7alpha,12alpha-Dihydroxy-3-oxochol-4-enoate <=> this compound + H2O (R07318, EC 4.2.1.106)

[Classification]
- Lipids > ST  Sterol lipids > ST04 Bile acids and derivatives > ST0401 C24 bile acids, alcohols, and derivatives

Name of this compound: 12alpha-Hydroxy-3-oxochola-4,6-dienoate
KEGG compound C15569

[Cross-references]
- PubChem: 17396561
- ChEBI: 49270
- LIPIDMAPS: LMST04010245
- NIKKAJI: J745.619K
